GJB2: pathway-derived functional interactions
Reactome functional interaction network. Organism: Homo sapiens.

- GJB2 is functionally linked, without direction, to [same complex, shared input] GJB1.